Organism: Homo sapiens
Source: CPAD, pathway

Members (3):
KDM4B, LRPPRC, NNMT

Category: Mitochondrial mediated pathway